Pathway: heme O biosynthesis
Organism: Sodalis glossinidius (strain morsitans)

Class: Porphyrin-containing compound metabolism

Sub-pathway: heme O from protoheme
Step 1 of 1: Protoheme IX farnesyltransferase, gene cyoE (SG0663), UniProt Q2NV87, EC 2.5.1.141
  heme b + (2E,6E)-farnesyl diphosphate + H2O = Fe(II)-heme o + diphosphate [RHEA:28070]
  Location: Cell inner membrane; Multi-pass membrane protein
  Function: Converts heme B (protoheme IX) to heme O by substitution of the vinyl group on carbon 2 of heme B porphyrin ring with a hydroxyethyl farnesyl side group.
  Evidence for the pathway: by sequence model
